Relations of Homo sapiens MIR10398 in Comparative Toxicogenomics Database, through Pathway Commons

MIR10398 is affected by decabromodiphenyl ether [PMID 34166751].